# SocR - Rhizobiales

Organism: Rhizobiales
Source: RegPrecise 3
Regulator type: Transcription factor
Regulation mode: repressor
Genomes: Agrobacterium tumefaciens str. C58 (Cereon) (5 genes); Rhizobium leguminosarum bv. viciae 3841 (4 genes); Rhizobium etli CFN 42 (4 genes)
Most common sites: TACTGAGACCGGTCTCAATG, GAATGAGACCGGTCTCTTTG, CAAAGAGACCGGTCTCATTC, CATTGAGACCGGTCTCAGTA, ACAAGATACCGGTCTCTGAT, TAAAGAGACCGGTCTCACAA

Regulated gene orthologs, most conserved first:
- socR (Santhopine catabolism transcriptional regulator, LacI family): 3 of 3 genomes (Atu5007, pRL120732, RHE_PF00256)
- socA (Deoxyfructosyl glutamine and mannopine ABC transporter, periplasmic amino acid-binding protein): 3 of 3 genomes (Atu5006, pRL120733, RHE_PF00255)
- socB (Deoxyfructosyl glutamine and mannopine ABC transporter, ATP-binding protein fused to permease component): 3 of 3 genomes (Atu5005, pRL120734, RHE_PF00254)
- socD (Fructosyl-amino acid oxidase (EC 1.5.3.-)): 3 of 3 genomes (Atu5003, pRL120735, RHE_PF00253)
- socC (NAD-depending oxidoreductase involved in deoxyfructosyl glutamine utilization): 1 of 3 genomes (Atu5004)

Biological process: Santhopine utilization
Effector: Mannopine; Deoxyfructosyl glutamine
Regulator family: LacI
